# SCF(TIR1) ubiquitin ligase complex, variant CUL1-RBX1B-ASK11
Organism: Arabidopsis thaliana
Complex Portal accession: CPX-1545
Also called: CRL1 complex; Cullin-RING Ligase 1 complex; Cullin-RING ubiquitin Ligase 1 complex; Cullin-Really Interesting New Gene E3 Ligase 1; Cullin-RING E3 ubiquitin ligase 1; SCF-TIR1 ubiquitin-ligase complex
Assembly: Heterotetramer

SCF-TIR1 is a member of the SCF (Skp1-Cullin-F-box) E3 ubiquitin ligase family, which catalyse the last step of ubiquitination cascade, promoting transfer of ubiquitin from an E2 enzyme to form a covalent bond with a substrate lysine. It perceives auxin signal and degrades Aux/IAA transcription repressors.

Properties: CUL1 is elongated and functions as a scaffold in the complex. ASK11 binds to the N-terminal region of CUL1 and acts as an adapter recruiting the F-box protein TIR1 which binds to indole-3-acetic acid (IAA) and the substrate, Aux/IAA transcription repressors. RBX1B binds to the C-terminal cullin-homology domain of CUL1 and recruits E2 enzyme. The leucine-rich repeat domain of TIR1 contains an inositol hexakisphosphate co-factor and recognizes auxin and the Aux/IAA polypeptide substrate through a single surface pocket. Anchored to the base of the TIR1 pocket, auxin binds to a partially promiscuous site. Docked on top of auxin, the Aux/IAA substrate peptide occupies the rest of the TIR1 pocket and completely encloses the hormone-binding site. By filling in a hydrophobic cavity at the protein interface, auxin enhances the TIR1-substrate interactions by acting as a molecular glue.

Gene Ontology: response to auxin (GO:0009733); SCF ubiquitin ligase complex (GO:0019005); auxin-activated signaling pathway (GO:0009734)

Components:
- myo-inositol hexakisphosphate (CHEBI:17401), 1 copy
- zinc(2+) (CHEBI:29105), 3 copies
- ASK11 (SKP1-like protein 11, UniProt O49484), 1 copy
- TIR1 (Protein TRANSPORT INHIBITOR RESPONSE 1, UniProt Q570C0), 1 copy
- CUL1 (Cullin-1, UniProt Q94AH6), 1 copy
- RBX1B (RING-box protein 1b, UniProt Q9M2B0), 1 copy

Ligands: indole-3-acetic acid (IAA) (CHEBI:16411)
EC: 2.3.2.27
Evidence: biological system reconstruction evidence based on inference from background scientific knowledge used in manual assertion (ECO:0005547)
References: PMID 17410169, PMID 21554755